MNXR160288: Phosphatidate phosphatase(16:0/18:3(9Z,12Z,15Z))

Reaction: 1,2-Diacyl-sn-glycerol(16:0/18:3(9Z,12Z,15Z)) (MNXM1091514) + phosphate (MNXM9) = 1-hexadecanoyl-2-9,12,15-octadecatrienoyl-sn-glycerol-3-phosphate (MNXM1093528) + H2O (WATER)
Not balanced or not checked.

The same reaction in each source database:
- BiGG PAPA_PALM_ALNA_c (Phosphatidate phosphatase(16:0/18:3(9Z,12Z,15Z))): Phosphate + 1,2-Diacyl-sn-glycerol(16:0/18:3(9Z,12Z,15Z)) = H2O H2O + 1-hexadecanoyl-2-9,12,15-octadecatrienoyl-sn-glycerol-3-phosphate
